MNXR158145: heptosyltransferase I LPS core synthesis

Reaction: Heptosyl kdo2 lipidA with laurate (MNXM1093187) + ADP (MNXM40333) = KDO 2 lipid A with laurate (MNXM1093282) + ADP-L-glycero-beta-D-manno-heptose (MNXM1108522)
Not balanced or not checked.

The same reaction in each source database:
- BiGG HEPTB1 (heptosyltransferase I LPS core synthesis): ADP C10H12N5O10P2 + H+ + Heptosyl kdo2 lipidA with laurate C115H204N2O45P2 = ADP-L-glycero-D-manno-heptose + KDO 2  lipid  A   with laurate C108H192N2O39P2
